A compound

Properties
* Formula: C45H61CoN6O12
* Exact mass: 936.3679
* Mol weight: 936.93

Reactions
* 2 Cob(II)yrinate a,c diamide + Reduced FMN <=> 2 this compound + FMN + 2 H+ (R05218, EC 1.16.8.-)
* this compound + ATP <=> Adenosyl cobyrinate a,c diamide + Triphosphate (R05220, EC 2.5.1.17)

Pathways
* Porphyrin metabolism (map00860)
* Metabolic pathways (map01100)

This compound is Cob(I)yrinate a,c diamide.
KEGG compound C06505
Also called: Cob(I)yrinate diamide; Cob(I)yrinic acid a,c-diamide

Cross-references
* PubChem: 8736
